Organism: Homo sapiens
Category: Metabolic

Description:
Metabolites of Ceforanide are predicted with biotransformer.

Proteins:
Cytochrome P450 3A4 (CYP3A4, P08684)

Compounds and other labels in the diagram:
Ceforanide; Liver

References:
PMID 35536252

Pathway: Ceforanide Predicted Metabolism Pathway new (PW175995)